Anaplerotic Reactions in Escherichia coli str. K-12 substr. W3110
Subsystem of iEC1372_W3110, a genome-scale metabolic model of Escherichia coli str. K-12 substr. W3110. It holds 8 reactions and 10 genes.
The model file names no subsystems; reactions are grouped by the subsystem or pathway that their identifiers have in BiGG, VMH, KEGG or MetaCyc, so a group may be only a fragment of its pathway.

reaction | equation | compartment | EC | gene rule | PMID
Inorganic triphosphatase | H2O + Inorganic triphosphate -> H+ + Phosphate + Diphosphate | cytosol | 3.6.1.25 | Y7U_RS13045 or surE [Y7U_RS14265] | -
Inorganic diphosphatase | H2O + Diphosphate -> H+ + 2 Phosphate | cytosol | 3.6.1.1 | surE [Y7U_RS14265] or Y7U_RS21985 or Y7U_RS13045 | -
Isocitrate lyase | Isocitrate -> Glyoxylate + Succinate | cytosol | 4.1.3.1 | Y7U_RS20860 | -
Malate synthase | Acetyl-CoA + Glyoxylate + H2O -> CoA + H+ + L-Malate | cytosol | 2.3.3.9 | Y7U_RS20855 or Y7U_RS15440 | -
Malic enzyme (NAD) | L-Malate + NAD+ -> CO2 + NADH + Pyruvate | cytosol | 1.1.1.38, 1.1.1.39 | Y7U_RS07770 | -
Malic enzyme (NADP) | L-Malate + NADP+ -> CO2 + NADPH + Pyruvate | cytosol | 1.1.1.40 | Y7U_RS12835 | -
Phosphoenolpyruvate carboxylase | CO2 + H2O + Phosphoenolpyruvate -> H+ + Oxaloacetate + Phosphate | cytosol | 4.1.1.31 | Y7U_RS17255 | -
Phosphoenolpyruvate carboxykinase | ATP + Oxaloacetate -> ADP + CO2 + Phosphoenolpyruvate | cytosol | 4.1.1.49 | Y7U_RS20180 | -

Genes: Y7U_RS07770, Y7U_RS12835, Y7U_RS20855, Y7U_RS15440, Y7U_RS17255, Y7U_RS13045, surE, Y7U_RS21985, Y7U_RS20180, Y7U_RS20860